# Egg cell , female gametophytic cells

Organism: Arabidopsis thaliana
Source: GreenCells
Tissue: female gametophytic cells

Published markers (3):
- EC1.2 (Egg cell-secreted-like protein (DUF1278)): -; https://doi.org/10.1186/s13059-020-02094-0
- EC1.3 (Egg cell-secreted protein (DUF1278)): -; https://doi.org/10.1186/s13059-020-02094-0
- RKD2 (RWP-RK domain-containing protein): -; https://doi.org/10.1186/s13059-020-02094-0
